ESPN: pathway-derived functional interactions
Reactome functional interaction network. Organism: Homo sapiens.

ESPN is acted on by [activation] OTOG, OTOGL, STRC.
ESPN is functionally linked, without direction, to [same complex] CAPZA1, CAPZA2, CAPZB, CASK, CDH23, CIB2, CLIC5, EPB41L1, EPB41L3, EPS8, EPS8L2, ESPNL, EZR, FSCN2, GRXCR1, GRXCR2, GSN, LHFPL5, MPP1, MSN, MYH9, MYO15A, MYO1C, MYO3A, MYO3B, MYO7A, PCDH15, PJVK, PLS1, RDX, RIPOR2, SPTAN1, SPTBN1, TMC1, TMC2, TMIE, TPRN, TRIOBP, TWF1, TWF2, USH1C, USH1G, WHRN, XIRP2.